Curated chemical-gene interactions, Comparative Toxicogenomics Database
Organism: Rattus norvegicus

The compound results in decreased activity of protein:
- G6pd (PMID 28557068)

Effects on cell and tissue processes:
- the compound results in increased lipid oxidation, in PC12 Cells (PMID 25891525)
- the compound results in increased positive regulation of apoptotic process, in Cerebral Cortex, Astrocytes, Cells, Cultured (PMID 26702581)
- the compound results in increased positive regulation of necrotic cell death, in Cerebral Cortex, Astrocytes, Cells, Cultured (PMID 26702581)

Compound: Silver Nitrate (MeSH D012835)
